AKR1C6P (Homo sapiens): relations recorded in Comparative Toxicogenomics Database
Pathway Commons computed the links between genes from records about chemicals. Many just mean that two genes share a chemical or a treatment in the cited papers.

AKR1C6P is affected by CGP 52608 [PMID 28238834]; O-methyleugenol [PMID 32234424]; aflatoxin B1 [PMID 20106945, 27153756]; benzo[a]pyrene [PMID 32234424]; bisphenol A [PMID 29275510, 31601247]; cyclosporin A [PMID 20106945, 27989131]; fipronil [PMID 28991164]; fulvestrant [PMID 31601247]; paracetamol [PMID 29067470]; phenobarbital [PMID 19084549]; sodium arsenite [PMID 29301061].
AKR1C6P is in a complex with RORA.